NDC1: pathway-derived functional interactions
Reactome functional interaction network. Organism: Homo sapiens.

NDC1 acts on [activation, catalysis, same complex, shared input] KPNB1, RAN.
NDC1 acts on [activation, catalysis] KPNA1.
NDC1 acts on [activation, same complex, shared input] ALYREF, CASC3, EIF4A3, MAGOH, MAGOHB, NCBP1, NCBP2, NXF1, NXF2, NXT1, POLDIP3, RBM8A, RNPS1, SRRM1, UPF3B, XPO1.
NDC1 acts on [activation, shared input] CDC40, CHTOP, DHX38, SARNP, SLU7, SRSF1, SRSF11, SRSF2, SRSF3, SRSF4, SRSF5, SRSF6, SRSF7, SRSF9, THOC1, THOC2, THOC3, THOC5, THOC6, THOC7, U2AF1, U2AF1L4, U2AF2, ZC3H11A.
NDC1 acts on [activation] CPSF1, CPSF2, CPSF3, CPSF4, DDX20, EIF4E, FIP1L1, GEMIN2, GEMIN4, GEMIN5, GEMIN6, GEMIN7, GEMIN8, PHAX, SLBP, SMN1, SNRPB, SNRPD1, SNRPD2, SNRPD3, SNRPE, SNRPF, SNRPG, SNUPN, SYMPK, WDR33.
NDC1 acts on [catalysis, same complex, shared input] RANBP2.
NDC1 acts on [catalysis, same complex] UBE2I.
NDC1 acts on [catalysis, same reaction] KPNA2.
NDC1 acts on [catalysis] AGO2, AURKB, BIRC5, CDCA8, GCK, GCKR, HDAC4, HIKESHI, HNRNPC, HSPA1B, INCENP, IPO8, KPNA3, KPNA4, KPNA5, KPNA7, MDM2, PML, SP100, SUMO1, SUMO2, SUMO3, TOP2A, XPOT.
NDC1 inhibits (-) [inhibition] IRF3, IRF7.
NDC1 is acted on by [catalysis] CCNB1, CCNB2, CDK1, NEK6, NEK9.
NDC1 is functionally linked, without direction, to [same complex, shared input] AAAS, AHCTF1, BANF1, HMGA1, NPM1, NUP107, NUP133, NUP153, NUP155, NUP160, NUP188, NUP205, NUP210, NUP214, NUP35, NUP37, NUP42, NUP43, NUP50, NUP54, NUP58, NUP62, NUP85, NUP88, NUP93, NUP98, POM121, POM121C, PSIP1, RAE1, SEC13, SEH1L, TPR.
NDC1 is functionally linked, without direction, to [same complex] RANGAP1.
NDC1 is functionally linked, without direction, to [same reaction] GLE1, PIAS3.
NDC1 is functionally linked, without direction, to [shared input] DYNC1H1, DYNC1I1, DYNC1I2, DYNC1LI1, DYNC1LI2, DYNLL1, DYNLL2.
NDC1 is inhibited by (-) [inhibition] ISG15.